One subsystem of Escherichia coli str. B substr. BL21(DE3) (BioModels MODEL2408040002), a genome-scale metabolic model of Escherichia coli: 13 reactions and 15 genes.
The model assigns no subsystems; reactions are grouped by the KEGG pathway of their KEGG reaction, so a group may be only a fragment of its pathway.

1. Isocitrate dehydrogenase (NADP), EC 1.1.1.42
   Isocitrate + NADP+ <=> 2-Oxoglutarate + CO2 + NADPH  (cytosol)
   Genes: icd
   Rhea 19629, 19630; KEGG R00267; MetaNetX MNXR100781

2. Phosphogluconate dehydrogenase, EC 1.1.1.351, 1.1.1.44
   6-Phospho-D-gluconate + NADP+ => CO2 + NADPH + D-Ribulose 5-phosphate  (cytosol)
   Genes: gnd
   Rhea 10116, 10117; KEGG R01528; MetaNetX MNXR100389

3. Alanyl aminopeptidase (cys-gly), EC 3.4.11.1, 3.4.11.2, 3.4.11.23, 3.4.13.-, 3.4.13.18
   Cys Gly + H2O => L-Cysteine + Glycine  (cytosol)
   Genes: pepB or pepN or pepA or pepD
   Rhea 28783, 28784; KEGG R00899; MetaNetX MNXR95828

4. Gamma-glutamylcysteine synthetase, EC 6.3.2.2
   ATP + L-Cysteine + L-Glutamate => ADP + Gamma-L-Glutamyl-L-cysteine + H+ + Phosphate  (cytosol)
   Genes: gshA
   Rhea 13285, 13286; KEGG R00894; MetaNetX MNXR100074

5. Glutathione synthetase, EC 6.3.2.3
   ATP + Gamma-L-Glutamyl-L-cysteine + Glycine => ADP + Reduced glutathione + H+ + Phosphate  (cytosol)
   Genes: gshB
   Rhea 13557, 13558; KEGG R00497; MetaNetX MNXR100450

6. Glutathione oxidoreductase, EC 1.8.1.7
   Oxidized glutathione + H+ + NADPH <=> 2 Reduced glutathione + NADP+  (cytosol)
   Genes: gor
   Rhea 11740, 11741; KEGG R00115; MetaNetX MNXR100098

7. Glutathionylspermidine synthetase, EC 6.3.1.8, 6.3.1.9
   ATP + Reduced glutathione + Spermidine => ADP + Glutathionylspermidine + H+ + Phosphate  (cytosol)
   Genes: gss
   Rhea 21272, 21273; KEGG R01917; MetaNetX MNXR100438

8. Glutathionylspermidine amidase, EC 3.5.1.-, 3.5.1.78
   Glutathionylspermidine + H2O => Reduced glutathione + Spermidine  (cytosol)
   Genes: gss
   Rhea 17173, 17174; KEGG R01918; MetaNetX MNXR100437

9. Glutathione peridoxase, EC 1.11.1.9
   2 Reduced glutathione + Hydrogen peroxide => Oxidized glutathione + 2 H2O  (cytosol)
   Genes: btuE
   Rhea 16833, 16834; KEGG R00274; MetaNetX MNXR100446

10. Ornithine Decarboxylase, EC 4.1.1.17
   H+ + Ornithine => CO2 + Putrescine  (cytosol)
   Genes: speC or speF
   Rhea 22964, 22965; KEGG R00670; MetaNetX MNXR102209

11. Spermidine synthase, EC 2.5.1.16
   S-Adenosylmethioninamine + Putrescine => 5-Methylthioadenosine + H+ + Spermidine  (cytosol)
   Genes: speE
   Rhea 12721, 12722; KEGG R01920; MetaNetX MNXR95860

12. Glutathione hydralase (periplasmic), EC 3.4.19.-, 3.4.19.13
   Reduced glutathione + H2O => Cys Gly + L-Glutamate  (periplasm)
   Genes: ggt
   Rhea 28807, 28808; KEGG R00494; MetaNetX MNXR100136

13. Aminopropylcadaverine synthase, EC 2.5.1.-, 2.5.1.16
   1,5-Diaminopentane + S-Adenosylmethioninamine => 5-Methylthioadenosine + H+ + N-3-aminopropyl-1,5-diaminopentane  (cytosol)
   Genes: speE
   Rhea 33387, 33388; KEGG R08359; MetaNetX MNXR95867

Subsystem: Glutathione metabolism